Organism: Homo sapiens
Specific function: Mediates zinc uptake. May function as a major endogenous zinc uptake transporter in many cells of the body. Responsible for the rapid uptake and accumulation of physiologically effective zinc in prostate cells.

Gene Ontology
Biological process: zinc ion transmembrane transport
Cellular component: endoplasmic reticulum membrane; plasma membrane; integral to membrane
Molecular function: inorganic cation transmembrane transporter activity; zinc ion transmembrane transporter activity

Protein: Zinc transporter ZIP1 (gene SLC39A1, UniProt Q9NY26, HMDBP11934, locus 1q21); also called Solute carrier family 39 member 1, Zinc-iron-regulated transporter-like, Zrt- and Irt-like protein 1, ZIP-1, hZIP1